Proguanil
organism not stated, Comparative Toxicogenomics Database, MeSH D002727

Effects on cell and tissue processes:
- Proguanil promotes the reaction [Atovaquone results in decreased regulation of mitochondrial membrane potential] (PMID 10348748)
